EC 5.6.2.1: DNA topoisomerase (BRENDA) (part 6 of 16)
Reaction: ATP-independent breakage of single-stranded DNA, followed by passage and rejoining
IC50 in Homo sapiens: 0.00156 mM for 11-acetyl-10-bromo-indolizino[3,2-g]quinoline-5,12-dione (for HL-60 cells) [Cheng 2008a]; 0.0017 mM for ethyl 10-fluoro-5,12-dioxo-5,12-dihydroindolizino[3,2-g]quinoline 11-carboxylate (for GLC-82 cells) [Cheng 2008a]; 0.00183 mM for ethyl 7-methyl-5,12-dioxo-5,12-dihydroindolizino[2,3-g]quinoline 6-carboxylate (for GLC-82 cells) [Cheng 2008a]; 0.0019 mM for 11-acetylindolizino[3,2-g]quinoline-5,12-dione (for GLC-82 cells) [Cheng 2008a]; 0.0019 mM for ethyl 5,12-dioxo-5,12-dihydroindolizino[3,2-g]quinoline 11-carboxylate (for NCI-H460 cells) [Cheng 2008a]; 0.002 mM for ethyl 7-bromo-5,12-dioxo-5,12-dihydroindolizino[2,3-g]quinoline 6-carboxylate (for NCI-H460 cells) [Cheng 2008a]; 0.00201 mM for 6-acetyl-7-bromo-indolizino[2,3-g]quinoline-5,12-dione (for GLC-82 cells) [Cheng 2008a]; 0.0021 mM for ethyl 7-chloro-5,12-dioxo-5,12-dihydroindolizino[2,3-g]quinoline 6-carboxylate (for NCI-H460 cells) [Cheng 2008a]; 0.00215 mM for 6-acetyl-7-bromo-indolizino[2,3-g]quinoline-5,12-dione (for NCI-H460 cells) [Cheng 2008a]; 0.0022 mM for ethyl 10-chloro-5,12-dioxo-5,12-dihydroindolizino[3,2-g]quinoline 11-carboxylate (for NCI-H460 cells) [Cheng 2008a]; 0.00231 mM for 6-acetyl-7-fluoro-indolizino[2,3-g]quinoline-5,12-dione (for MCF-7 cells) [Cheng 2008a]; 0.0024 mM for ethyl 5,12-dioxo-5,12-dihydroindolizino[3,2-g]quinoline 11-carboxylate (for GLC-82 cells) [Cheng 2008a]; 0.0024 mM for ethyl 10-bromo-5,12-dioxo-5,12-dihydroindolizino[3,2-g]quinoline 11-carboxylate (for NCI-H460 cells) [Cheng 2008a]; 0.00468 mM for 11-acetyl-10-bromo-indolizino[3,2-g]quinoline-5,12-dione (for GLC-82 cells) [Cheng 2008a]; 0.00526 mM for 6-acetyl-7-fluoro-indolizino[2,3-g]quinoline-5,12-dione (for GLC-82 cells) [Cheng 2008a]; 0.00551 mM for ethyl 10-fluoro-5,12-dioxo-5,12-dihydroindolizino[3,2-g]quinoline 11-carboxylate (for HL-60 cells) [Cheng 2008a]; 0.0062 mM for ethyl 10-fluoro-5,12-dioxo-5,12-dihydroindolizino[3,2-g]quinoline 11-carboxylate (for MCF-7 cells) [Cheng 2008a]; 0.00638 mM for ethyl 5,12-dioxo-5,12-dihydroindolizino[3,2-g]quinoline 11-carboxylate (for MCF-7 cells) [Cheng 2008a]; 0.00652 mM for ethyl 7-chloro-5,12-dioxo-5,12-dihydroindolizino[2,3-g]quinoline 6-carboxylate (for HL-60 cells) [Cheng 2008a]; 0.00675 mM for 11-acetyl-10-fluoro-indolizino[3,2-g]quinoline-5,12-dione (for NCI-H460 cells) [Cheng 2008a]; 0.00685 mM for 6-acetyl-7-chloro-indolizino[2,3-g]quinoline-5,12-dione (for GLC-82 cells) [Cheng 2008a]; 0.00701 mM for ethyl 7-fluoro-5,12-dioxo-5,12-dihydroindolizino[2,3-g]quinoline 6-carboxylate (for MCF-7 cells) [Cheng 2008a]
IC50 in Homo sapiens: 0.0072 mM for ethyl 7-hydroxy-5,12-dioxo-5,12-dihydroindolizino[2,3-g]quinoline 6-carboxylate (for GLC-82 cells) [Cheng 2008a]; 0.00737 mM for ethyl 7-chloro-5,12-dioxo-5,12-dihydroindolizino[2,3-g]quinoline 6-carboxylate (for MCF-7 cells) [Cheng 2008a]; 0.00783 mM for 6-acetyl-7-chloro-indolizino[2,3-g]quinoline-5,12-dione (for MCF-7 cells) [Cheng 2008a]; 0.00792 mM for 6-acetylindolizino[2,3-g]quinoline-5,12-dione (for MCF-7 cells) [Cheng 2008a]; 0.00927 mM for ethyl 10-methyl-5,12-dioxo-5,12-dihydroindolizino[3,2-g]quinoline 11-carboxylate (for GLC-82 cells) [Cheng 2008a]; 0.00928 mM for 11-acetyl-10-fluoro-indolizino[3,2-g]quinoline-5,12-dione (for MCF-7 cells) [Cheng 2008a]; 0.00932 mM for ethyl 7-bromo-5,12-dioxo-5,12-dihydroindolizino[2,3-g]quinoline 6-carboxylate (for HL-60 cells) [Cheng 2008a]; 0.00973 mM for ethyl 10-chloro-5,12-dioxo-5,12-dihydroindolizino[3,2-g]quinoline 11-carboxylate (for GLC-82 cells) [Cheng 2008a]; 0.01029 mM for 11-acetyl-10-amino-indolizino[3,2-g]quinoline-5,12-dione (for NCI-H460 cells) [Cheng 2008a]; 0.0103 mM for 11-acetyl-10-amino-indolizino[3,2-g]quinoline-5,12-dione (for GLC-82 cells) [Cheng 2008a]; 0.0103 mM for ethyl 7-bromo-5,12-dioxo-5,12-dihydroindolizino[2,3-g]quinoline 6-carboxylate (for MCF-7 cells) [Cheng 2008a]; 0.01147 mM for ethyl 10-bromo-5,12-dioxo-5,12-dihydroindolizino[3,2-g]quinoline 11-carboxylate (for HL-60 cells) [Cheng 2008a]; 0.0115 mM for indolizino[2,3-g]quinoline-5,12-dione (for GLC-82 cells) [Cheng 2008a]; 0.01165 mM for ethyl 10-methyl-5,12-dioxo-5,12-dihydroindolizino[3,2-g]quinoline 11-carboxylate (for HL-60 cells) [Cheng 2008a]; 0.0117 mM for 6-acetyl-7-bromo-indolizino[2,3-g]quinoline-5,12-dione (for MCF-7 cells) [Cheng 2008a]; 0.0122 mM for 6-acetyl-7-amino-indolizino[2,3-g]quinoline-5,12-dione (for GLC-82 cells) [Cheng 2008a]; 0.0122 mM for 6-methylindolizino[2,3-g]quinoline-5,12-dione (for NCI-H460 cells) [Cheng 2008a]; 0.0123 mM for indolizino[3,2-g]quinoline-5,12-dione (for NCI-H460 cells) [Cheng 2008a]; 0.0124 mM for 11-acetyl-10-bromo-indolizino[3,2-g]quinoline-5,12-dione (for MCF-7 cells) [Cheng 2008a]; 0.01246 mM for 6-methylindolizino[2,3-g]quinoline-5,12-dione (for HL-60 cells) [Cheng 2008a]; 0.0127 mM for 11-acetyl-10-fluoro-indolizino[3,2-g]quinoline-5,12-dione (for GLC-82 cells) [Cheng 2008a]; 0.0127 mM for 11-acetylindolizino[3,2-g]quinoline-5,12-dione (for MCF-7 cells) [Cheng 2008a]; 0.0142 mM for 6-methylindolizino[2,3-g]quinoline-5,12-dione (for GLC-82 cells) [Cheng 2008a]
IC50 in Homo sapiens: 0.01445 mM for ethyl 5,12-dioxo-5,12-dihydroindolizino[3,2-g]quinoline 11-carboxylate (for HL-60 cells) [Cheng 2008a]; 0.0145 mM for ethyl 7-methyl-5,12-dioxo-5,12-dihydroindolizino[2,3-g]quinoline 6-carboxylate (for MCF-7 cells) [Cheng 2008a]; 0.01468 mM for indolizino[3,2-g]quinoline-5,12-dione (for HL-60 cells) [Cheng 2008a]; 0.01471 mM for 11-acetylindolizino[3,2-g]quinoline-5,12-dione (for HL-60 cells) [Cheng 2008a]; 0.01542 mM for ethyl 10-chloro-5,12-dioxo-5,12-dihydroindolizino[3,2-g]quinoline 11-carboxylate (for HL-60 cells) [Cheng 2008a]; 0.0156 mM for indolizino[2,3-g]quinoline-5,12-dione (for NCI-H460 cells) [Cheng 2008a]; 0.0158 mM for 11-acetyl-10-amino-indolizino[3,2-g]quinoline-5,12-dione (for HL-60 cells) [Cheng 2008a]; 0.0161 mM for 11-acetyl-10-chloro-indolizino[3,2-g]quinoline-5,12-dione (for GLC-82 cells) [Cheng 2008a]; 0.0161 mM for 11-acetyl-10-chloro-indolizino[3,2-g]quinoline-5,12-dione (for MCF-7 cells) [Cheng 2008a]; 0.0163 mM for 11-acetyl-10-hydroxy-indolizino[3,2-g]quinoline-5,12-dione (for GLC-82 cells) [Cheng 2008a]; 0.01643 mM for ethyl 7-amino-5,12-dioxo-5,12-dihydroindolizino[2,3-g]quinoline 6-carboxylate (for HL-60 cells) [Cheng 2008a]; 0.0167 mM for indolizino[3,2-g]quinoline-5,12-dione (for GLC-82 cells) [Cheng 2008a]; 0.01697 mM for indolizino[2,3-g]quinoline-5,12-dione (for HL-60 cells) [Cheng 2008a]; 0.01758 mM for ethyl 7-amino-5,12-dioxo-5,12-dihydroindolizino[2,3-g]quinoline 6-carboxylate (for NCI-H460 cells) [Cheng 2008a]; 0.0176 mM for 6-acetyl-7-hydroxy-indolizino[2,3-g]quinoline-5,12-dione (for MCF-7 cells) [Cheng 2008a]; 0.019 mM for ethyl 10-amino-5,12-dioxo-5,12-dihydroindolizino[3,2-g]quinoline 11-carboxylate (for NCI-H460 cells) [Cheng 2008a]; 0.0195 mM for 6-acetyl-7-hydroxy-indolizino[2,3-g]quinoline-5,12-dione (for GLC-82 cells) [Cheng 2008a]; 0.0199 mM for ethyl 10-chloro-5,12-dioxo-5,12-dihydroindolizino[3,2-g]quinoline 11-carboxylate (for MCF-7 cells) [Cheng 2008a]; 0.0202 mM for indolizino[3,2-g]quinoline-5,12-dione (for MCF-7 cells) [Cheng 2008a]; 0.0208 mM for ethyl 10-bromo-5,12-dioxo-5,12-dihydroindolizino[3,2-g]quinoline 11-carboxylate (for MCF-7 cells) [Cheng 2008a]; 0.0209 mM for ethyl 7-amino-5,12-dioxo-5,12-dihydroindolizino[2,3-g]quinoline 6-carboxylate (for MCF-7 cells) [Cheng 2008a]; 0.0215 mM for 11-methylindolizino[3,2-g]quinoline-5,12-dione (for GLC-82 cells) [Cheng 2008a]; 0.022 mM for 11-acetyl-10-chloro-indolizino[3,2-g]quinoline-5,12-dione (for HL-60 cells) [Cheng 2008a]
IC50 in Homo sapiens: 0.0223 mM for 6-acetyl-7-amino-indolizino[2,3-g]quinoline-5,12-dione (for HL-60 cells) [Cheng 2008a]; 0.0233 mM for ethyl 10-hydroxy-5,12-dioxo-5,12-dihydroindolizino[3,2-g]quinoline 11-carboxylate (for NCI-H460 cells) [Cheng 2008a]; 0.02341 mM for ethyl 7-amino-5,12-dioxo-5,12-dihydroindolizino[2,3-g]quinoline 6-carboxylate (for GLC-82 cells) [Cheng 2008a]; 0.0235 mM for ethyl 10-amino-5,12-dioxo-5,12-dihydroindolizino[3,2-g]quinoline 11-carboxylate (for GLC-82 cells) [Cheng 2008a]; 0.0238 mM for ethyl 10-hydroxy-5,12-dioxo-5,12-dihydroindolizino[3,2-g]quinoline 11-carboxylate (for GLC-82 cells) [Cheng 2008a]; 0.02485 mM for 6-acetyl-7-hydroxy-indolizino[2,3-g]quinoline-5,12-dione (for NCI-H460 cells) [Cheng 2008a]; IC50 value for 11-methoxy-2-methyl-4H-naphtho[2,3-h]chromene-4,7,12-trione is more than 0.260 mM, for 1-hydroxy-8-methoxyanthracene-9,10-dione, 5,9,11-trimethoxy-2-methyl-4H-naphtho[2,3-h]chromene-4,7,12-trione, 11-methoxy-2-phenyl-4H-naphtho[2,3-h]chromene-4,7,12-trione and 1-[2-(dimethylamino)ethoxy]-8-methoxyanthracene-9,10-dione more than 0.100 mM [Dallavalle 2008]; 0.00118 mM for topotecan [Dallavalle 2008]; 0.00495 mM for 3,10-dibromo-11-hydroxy-2-methyl-4H-naphtho[2,3-h]chromene-4,7,12-trione [Dallavalle 2008]; 0.0055 mM for 11-hydroxy-2-methyl-4H-naphtho[2,3-h]chromene-4,7,12-trione [Dallavalle 2008]; 0.0065 mM for 3-bromo-11-hydroxy-2-methyl-4H-naphtho[2,3-h]chromene-4,7,12-trione [Dallavalle 2008]; 0.00706 mM for 11-hydroxy-2-phenyl-4H-naphtho[2,3-h]chromene-4,7,12-trione [Dallavalle 2008]; 0.00715 mM for 11-[2-(dimethylamino)ethoxy]-2-methyl-4H-naphtho[2,3-h]chromene-4,7,12-trione [Dallavalle 2008]; 0.0091 mM for 11-hydroxy-2-methyl-8-nitro-4H-naphtho[2,3-h]chromene-4,7,12-trione [Dallavalle 2008]; 0.0295 mM for topopyrone C [Dallavalle 2008]; 0.16 mM for 4-hydroxy-5-methoxy-1-nitroanthracene-9,10-dione [Dallavalle 2008]; 0.00109 mM for N-[1-benzyl-2-(4-ethylpiperazin-1-yl)-2-oxoethyl]-2-(6-methyl-5,7-dioxo-5,6,7,13-tetrahydro-12H-indolo[2,3-a]pyrrolo[3,4-c]carbazol-12-yl)acetamide (for HCT-8 cells) [Li 2009]; 0.00126 mM for 2-(6-methyl-5,7-dioxo-5,6,7,13-tetrahydro-12H-indolo[2,3-a]pyrrolo[3,4-c]carbazol-12-yl)-N-[3-methyl-1-[(4-methylpiperazin-1-yl)carbonyl]butyl]acetamide (for HT-29 cells) [Li 2009]; 0.00184 mM for 2-(6-methyl-5,7-dioxo-5,6,7,13-tetrahydro-12H-indolo[2,3-a]pyrrolo[3,4-c]carbazol-12-yl)-N-[3-methyl-1-[(4-methylpiperazin-1-yl)carbonyl]butyl]acetamide (for A549 cells) [Li 2009]; 0.00186 mM for N-[1-benzyl-2-(4-ethylpiperazin-1-yl)-2-oxoethyl]-2-(6-methyl-5,7-dioxo-5,6,7,13-tetrahydro-12H-indolo[2,3-a]pyrrolo[3,4-c]carbazol-12-yl)acetamide (for A549 cells) [Li 2009]
IC50 in Homo sapiens: 0.00191 mM for N-[1-benzyl-2-(4-ethylpiperazin-1-yl)-2-oxoethyl]-2-(6-methyl-5,7-dioxo-5,6,7,13-tetrahydro-12H-indolo[2,3-a]pyrrolo[3,4-c]carbazol-12-yl)acetamide (for Bel-7402 cells) [Li 2009]; 0.00191 mM for N-[1-benzyl-2-(4-ethylpiperazin-1-yl)-2-oxoethyl]-2-(6-methyl-5,7-dioxo-5,6,7,13-tetrahydro-12H-indolo[2,3-a]pyrrolo[3,4-c]carbazol-12-yl)acetamide (for MCF-7 cells) [Li 2009]; 0.00194 mM for 2-(6-methyl-5,7-dioxo-5,6,7,13-tetrahydro-12H-indolo[2,3-a]pyrrolo[3,4-c]carbazol-12-yl)-N-[3-methyl-1-[(4-methylpiperazin-1-yl)carbonyl]butyl]acetamide (for MCF-7 cells) [Li 2009]; 0.00213 mM for methyl N-[(6-methyl-5,7-dioxo-5,6,7,13-tetrahydro-12H-indolo[2,3-a]pyrrolo[3,4-c]carbazol-12-yl)acetyl]glycinate (for A549 cells) [Li 2009]; 0.00223 mM for 2-(6-methyl-5,7-dioxo-5,6,7,13-tetrahydro-12H-indolo[2,3-a]pyrrolo[3,4-c]carbazol-12-yl)-N-[3-methyl-1-[(4-methylpiperazin-1-yl)carbonyl]butyl]acetamide (for Bel-7402 cells) [Li 2009]; 0.00223 mM for methyl N-[(6-methyl-5,7-dioxo-5,6,7,13-tetrahydro-12H-indolo[2,3-a]pyrrolo[3,4-c]carbazol-12-yl)acetyl]glycinate (for MCF-7 cells) [Li 2009]; 0.00244 mM for N-[1-[(4-ethylpiperazin-1-yl)carbonyl]-3-methylbutyl]-2-(6-methyl-5,7-dioxo-5,6,7,13-tetrahydro-12H-indolo[2,3-a]pyrrolo[3,4-c]carbazol-12-yl)acetamide (for MCF-7 cells) [Li 2009]; 0.00266 mM for 2-(6-methyl-5,7-dioxo-5,6,7,13-tetrahydro-12H-indolo[2,3-a]pyrrolo[3,4-c]carbazol-12-yl)-N-[2-methyl-1-(morpholin-4-ylcarbonyl)propyl]acetamide (for HT-29 cells) [Li 2009]; 0.00288 mM for N-[1-benzyl-2-(4-ethylpiperazin-1-yl)-2-oxoethyl]-2-(6-methyl-5,7-dioxo-5,6,7,13-tetrahydro-12H-indolo[2,3-a]pyrrolo[3,4-c]carbazol-12-yl)acetamide (for HT-29 cells) [Li 2009]; 0.00288 mM for methyl N-[(6-methyl-5,7-dioxo-5,6,7,13-tetrahydro-12H-indolo[2,3-a]pyrrolo[3,4-c]carbazol-12-yl)acetyl]glycinate (for HT-29 cells) [Li 2009]; 0.00348 mM for N-[1-[(4-ethylpiperazin-1-yl)carbonyl]-3-methylbutyl]-2-(6-methyl-5,7-dioxo-5,6,7,13-tetrahydro-12H-indolo[2,3-a]pyrrolo[3,4-c]carbazol-12-yl)acetamide (for HT-29 cells) [Li 2009]; 0.00511 mM for 2-(6-methyl-5,7-dioxo-5,6,7,13-tetrahydro-12H-indolo[2,3-a]pyrrolo[3,4-c]carbazol-12-yl)-N-[2-methyl-1-(morpholin-4-ylcarbonyl)propyl]acetamide (for A549 cells) [Li 2009]; 0.00668 mM for JDC-108 (for Bel-7402 cells) [Li 2009]; 0.00744 mM for JDC-108 (for HT-29 cells) [Li 2009]; 0.00794 mM for N-[1-[(4-ethylpiperazin-1-yl)carbonyl]-3-methylbutyl]-2-(6-methyl-5,7-dioxo-5,6,7,13-tetrahydro-12H-indolo[2,3-a]pyrrolo[3,4-c]carbazol-12-yl)acetamide (for A549 cells) [Li 2009]
IC50 in Homo sapiens: 0.0015 mM for 4,11-bis[(2-aminoethyl)amino]-1H-naphtho[2,3-f]indole-5,10-dione (IC50 values 0.0005 mM to 0.0015 mM for 4,11-bis([2-[(2-hydroxyethyl)amino]ethyl]amino)-1H-naphtho[2,3-f]indole-5,10-dione, 0.0015 mM to 0.0035 mM for 4,11-bis[[2-(methylamino)ethyl]amino]-1H-naphtho[2,3-f]indole-5,10-dione, above 0.0035 mM for 4,11-bis[[2-(dimethylamino)ethyl]amino]-1H-naphtho[2,3-f]indole-5,10-dione) [Dezhenkova 2008]; GI50 values (the concentrations corresponding to 50% growth inhibition) for the different inhibitors with the different cell lines listed [Cinelli 2008]; 0.0000063 mM for nick-containing oligonucleotides [Chua 2009]; 0.0000063 mM for nick-containing oligonucleotide [Chua 2009]; inhibitor IC50 values in vivo in different cancer cell lines, overview [Cho 2009]; 0.024 mM for aesculioside IId [Wang 2010a]; 0.027 mM for aesculioside IV-23D1 [Wang 2010a]; 0.033 mM for aesculioside IV-23E [Wang 2010a]; 0.036 mM for aesculioside IVb [Wang 2010a]; 0.045 mM for aesculioside IIIe [Wang 2010a]; 0.049 mM for aesculioside IIId [Wang 2010a]; 0.05 mM for aesculioside IVc [Wang 2010a]; 0.052 mM for aesculioside IVa [Wang 2010a]; 0.053 mM for aesculioside IV-23C1 [Wang 2010a]; 0.054 mM for aesculioside IIIf [Wang 2010a]; 0.109 mM for aesculioside IIa [Wang 2010a]; 0.111 mM for aesculioside IIc [Wang 2010a]; 0.118 mM for aesculioside IIb [Wang 2010a]; 0.119 mM for aesculioside IIIa [Wang 2010a]; 0.132 mM for aesculioside IIIc [Wang 2010a]; 0.16 mM for aesculioside IIIb [Wang 2010a]; 2-thienyl-4-furyl-6-aryl pyridine derivatives, IC50 values in cytotoxicity assays in cancer cell lines, overview [Thapa 2010]; IC50 values of inhibitors in different cancer cell lines in vivo, effects after transient transfection, overview [You 2009]; 0.00323 mM for (S)-camptothecin [Chan 2009]; 0.00602 mM for evodiamine [Chan 2009]; 0.02149 mM for tanshinone-1 (at pH 8.0 and 37°C) [Tian 2018]; 0.025 mM for camptothecin (at pH 7.5 and 25°C) [Yu 2015]; 0.00002 mM for SN-38 (wild type enzyme from LoVo cells, pH and temperature not specified in the publication) [Jensen 2016]; 0.00002 mM for NSC 725776 (wild type enzyme from LoVo cells, pH and temperature not specified in the publication) [Jensen 2016]; 0.00003 mM for NSC 725776 (wild type enzyme from HT-29 cells, pH and temperature not specified in the publication) [Jensen 2016]; 0.00005 mM for SN-38 (wild type enzyme from HCT-116 cells, pH and temperature not specified in the publication) [Jensen 2016]; 0.00006 mM for NSC 725776 (wild type enzyme from HCT-116 cells, pH and temperature not specified in the publication) [Jensen 2016]
IC50 in Homo sapiens: 0.00006 mM for NSC 743400 (wild type enzyme from LoVo cells, pH and temperature not specified in the publication) [Jensen 2016]; 0.00007 mM for NSC 743400 (wild type enzyme from HT-29 cells, pH and temperature not specified in the publication) [Jensen 2016]; 0.00009 mM for epirubicin (wild type enzyme from HCT-116 cells, pH and temperature not specified in the publication) [Jensen 2016]; 0.00011 mM for epirubicin (wild type enzyme from LoVo cells, pH and temperature not specified in the publication) [Jensen 2016]; 0.00013 mM for SN-38 (wild type enzyme from HT-29 cells, pH and temperature not specified in the publication) [Jensen 2016]; 0.00017 mM for NSC 743400 (wild type enzyme from HCT-116 cells, pH and temperature not specified in the publication) [Jensen 2016]; 0.00018 mM for epirubicin (wild type enzyme from HT-29 cells, pH and temperature not specified in the publication) [Jensen 2016]; 0.0002 mM for epirubicin (mutant enzyme R364K/G717R from HCT-116 cells, pH and temperature not specified in the publication) [Jensen 2016]; 0.0018 mM for etoposide (wild type enzyme from LoVo cells, pH and temperature not specified in the publication) [Jensen 2016]; 0.0034 mM for SN-38 (mutant enzyme R364K/G717R from HCT-116 cells, pH and temperature not specified in the publication) [Jensen 2016]; 0.0044 mM for etoposide (mutant enzyme R364K/G717R from HCT-116 cells, pH and temperature not specified in the publication) [Jensen 2016]; 0.0063 mM for etoposide (wild type enzyme from HCT-116 cells, pH and temperature not specified in the publication) [Jensen 2016]; 0.0099 mM for etoposide (wild type enzyme from HT-29 cells, pH and temperature not specified in the publication) [Jensen 2016]; 0.047 mM for NSC 725776 (mutant enzyme R364K/G717R from HCT-116 cells, pH and temperature not specified in the publication) [Jensen 2016]; 0.047 mM for NSC 743400 (mutant enzyme R364K/G717R from HCT-116 cells, pH and temperature not specified in the publication) [Jensen 2016]; 0.005 mM for Hoechst 33342 (IC50 above 0.05 mM, at pH 7.9 and 37°C) [Ranjan 2017]; 0.02286 mM for Hoechst 33258 (at pH 7.9 and 37°C) [Ranjan 2017]; 0.05 mM for 2'-[4-[(hex-5-yn-1-yl)oxy]phenyl]-6-(4-methylpiperazin-1-yl)-1H,3'H-2,5'-bibenzimidazole (IC50 above 0.05 mM, pH and temperature not specified in the publication) [Ranjan 2017]; 0.05 mM for 6-(4-methylpiperazin-1-yl)-2'-(4-(10-(prop-2-ynyloxy)-decyloxy)phenyl)-1H,3'H-2,5'-bibenzo[d]imidazole (IC50 above 0.05 mM, pH and temperature not specified in the publication) [Ranjan 2017]
IC50 in Homo sapiens: 0.05 mM for 6-(4-methylpiperazin-1-yl)-2'-(4-(12-(prop-2-ynyloxy)-dodecyloxy)phenyl)-1H,3'H-2,5'-bibenzo[d]imidazole (IC50 above 0.05 mM, pH and temperature not specified in the publication) [Ranjan 2017]; 0.05 mM for 6-(4-methylpiperazin-1-yl)-2'-(4-(6-(prop-2-ynyloxy)-hexyloxy)phenyl)-1H,3'H-2,5'-bibenzo[d]imidazole (IC50 above 0.05 mM, pH and temperature not specified in the publication) [Ranjan 2017]; 0.05 mM for 6-(4-methylpiperazin-1-yl)-2'-(4-(8-(prop-2-ynyloxy)-octyloxy)phenyl)-1H,3'H-2,5'-bibenzo[d]imidazole (IC50 above 0.05 mM, pH and temperature not specified in the publication) [Ranjan 2017]; 0.05 mM for 2'-[4-([6-[(but-3-yn-1-yl)oxy]hexyl]oxy)phenyl]-6-(4-methylpiperazin-1-yl)-1H,3'H-2,5'-bibenzimidazole (IC50 above 0.05 mM, pH and temperature not specified in the publication) [Ranjan 2017]; 0.05 mM for 2'-[4-[(heptadec-16-yn-1-yl)oxy]phenyl]-6-(4-methylpiperazin-1-yl)-1H,3'H-2,5'-bibenzimidazole (IC50 above 0.05 mM, pH and temperature not specified in the publication) [Ranjan 2017]; 0.05 mM for 2-(4-[[1-(6-azidohexyl)-1H-1,2,3-triazol-4-yl]methoxy]phenyl)-6-(4-methylpiperazin-1-yl)-1H-benzimidazole (IC50 above 0.05 mM, pH and temperature not specified in the publication) [Ranjan 2017]; 0.2541 mM for 2'-[4-[(but-3-yn-1-yl)oxy]phenyl]-6-(4-methylpiperazin-1-yl)-1H,3'H-2,5'-bibenzimidazole (pH and temperature not specified in the publication) [Ranjan 2017]
KM in Homo sapiens: kinetic analysis, overview [Chua 2009]
Specific activity in Homo sapiens: quantitative detection of enzyme activity in Hut 78 cells over several hours after transient induction by interleukin-2, overview [Pham 2009]
Function in Homo sapiens: physiological function (topoisomerase I but not thymidylate synthase is associated with improved outcome in patients with resected colorectal cancer treated with irinotecan containing adjuvant chemotherapy, Topo I expression is associated with a reduced risk of death, overview) [Kostopoulos 2009]; malfunction (selective inhibition of Cdc2-like kinases and DNA topoisomerase I elicite distinct changes in TF biosynthesis in TNF-alpha-stimulated endothelial cells, which impact endothelial procoagulant activity, overview) [Eisenreich 2009]; physiological function (Cdc2-like kinases and DNA topoisomerase I regulate alternative splicing of tissue factor, TF,via phosphorylation of serine/arginine-rich proteins) [Eisenreich 2009]; physiological function (DNA topoisomerase I is ubiquitous and essential in mammals and is involved in tumor growth) [You 2009]; physiological function (DNA topoisomerase enzymes regulate the topological state of DNA that is crucial for initiation and elongation during DNA synthesis) [Chan 2009]; malfunction (Top1-deficient cells accumulate stalled replication forks and chromosome breaks in S phase resulting in supercoiled DNA and altered RNA splicing, breaks occur preferentially at gene-rich regions of the genome) [Tuduri 2009]; physiological function (topoisomerase I is a key enzyme in functioning at the interface between DNA replication, transcription and mRNA maturation. Top1 suppresses genomic instability in mammalian cells by preventing a conflict between transcription and DNA replication, it prevents replication fork collapse by suppressing the formation of R-loops in an ASF/SF2-dependent manner) [Tuduri 2009]; malfunction (eukaryotic top1 is affected by the modification of DNA by antitumor cisplatin) [Malina 2009]; physiological function (the enzyme is of fundamental importance to processes such as replication, recombination and transcription) [Fiorani 2009]; malfunction (enzyme inhibition activates transcriptional Cdk (Cdk9 and/or Cdk7) activity leading o the hyperphosphorylation of the CTD of the largest subunit of RNA polymerase II) [Capranico 2010]; camptothecin is a selective inhibitor of DNA topoisomerase I. Camptothecin activates the transcription of low-abundance antisense RNAs at the HIF-1alpha gene locus in human cancer cells in a Topoisomerase I-dependent manner, likely due to sustained drug interference with transcription regulation mechanisms leading to a more open chromatin conformation and de-repression/activation of antisense transcription [Capranico 2010]
Function in Homo sapiens: inhibition of topoisomerase I prevents chromosome breakage at common fragile sites. Polymerase-helicase uncoupling is a key initial event in this process [Arlt 2010]; intercalators enhance topoisomerase I-mediated cleavage of negatively supercoiled substrates but not positively supercoiled or linear DNA. These compounds act by altering the perceived topological state of the double helix, making underwound DNA appear to be overwound to the enzyme, acting like topological poisons of topoisomerase I [Gentry 2011]; physiological function (as a result of its catalytic mechanism, topoisomerase I plays an important role in removing positive DNA supercoils that accumulate ahead of replication forks and transcription complexes. Cleavage events most likely to generate permanent genomic damage are those that occur ahead of DNA tracking systems. The human enzyme maintains higher levels of cleavage with positively as opposed to negatively supercoiled substrates in the absence or presence of anticancer drugs. Sites of topoisomerase I-mediated DNA cleavage do not appear to be affected by supercoil geometry, but rates of ligation are slower with positively supercoiled substrates) [Gentry 2011]; structure-function-relationship, overview. Topo I is one of several protein kinases that phosphorylate SR proteins, enzymes of both families, SRPK1 and CLK1. SRPK1 efficiently phosphorylates serine residues localized in the N-terminal fragment of RS in SRSF1,23,24 while CLK1 phosphorylates all serine residues in RS25 or serine residues in the C-terminal portion of RS in SRSF1 previously phosphorylated by SRPK1. Topoisomerase I interacts with kinase SRSF1, interaction analysis with wild-type and mutant Topo I and wild-type and mutant SrSF1 kinase, phosphorylation sites, modeling, overview. Interactions between N-terminal domain and other domains of topo I are different for the protein in a complex with either DNA or SRSF1 [Ishikawa 2012]; physiological function (human topoisomerase I shows transient nicking of double-stranded DNA. Because of this activity, topo I is a main nuclear swivelase responsible for relieving a torsional stress that appears in DNA during transcription, replication, and chromatin condensation. The activity is also used to remove ribonucleotides incorporated during DNA replication and not deleted by the repair system. Because of the kinase activity of topo I, it influences alternative splicing of several transcripts. Both DNA relaxation and phosphorylation activities of topo I are also cooperating in preventing a conflict between transcription and DNA replication. Both activities do not work at the same time: DNA, a substrate for DNA relaxation, inhibits the kinase reaction, whereas both a protein substrate for the kinase activity and ATP inhibit DNA nicking) [Ishikawa 2012]
Function in Homo sapiens: malfunction (TOP1 mutations are involved in the development of SN38 resistance. Mutation of one of residues L617, R621, and E710, important for the functionality of the linker, is sufficient to alter or modulate its flexibility. DNA double strand break formation is reduced in SN38 resistant HCT116 cells. Colorectal cancer patients and SN38 resistant HCT116 clones phemotypes, overview) [Gongora 2011]; residues L617, R621, and E710 are important for the functionality of the linker in the enzyme [Gongora 2011]; physiological function (topoisomerase I relaxes supercoiled DNA during cell division) [Laco 2011]; malfunction (mitochondria are dysfunctional in mitochondrial isozyme Top1mt-deficient cells, the ATP content is 2fold less in Top1mt-/- compared to wild-type cells, confirming dysfunctional respiratory chain in Top1mt-/- cells. The mutant cells also show Increases of fatty acid oxidation and lipogenesis. Isozyme Top1mt deficiency leads to increased glycolytic activity) [Douarre 2012]; physiological function (c-myc is a key regulator for nuclear-encoded mitochondrial genes including mitochondrial isozyme TOP1mt) [Douarre 2012]; physiological function (DANN topoisomerase I is a critical DNA-nicking enzyme involved in the process of cell-specific, ligand-driven enhancer activation. The enzyme occupies androgen receptor-enhancers KLK3 and KLK2 and affects the transcriptional program of the prostate cancer cell line LNCaP) [Puc 2015]; physiological function (the enzyme catalyzes the relaxation of DNA supercoils) [Wright 2015]; physiological function (the enzyme modulates the replication process via R-loop formation) [Manzo 2018]
Expression in Homo sapiens: up-regulated (the enzyme expression is transiently induced up to 11fold by interleukin-2 at 1000 U/ml after 10 h) [Pham 2009]

References:
[Cheng 2008a] Cheng, Y.; An, L.K.; Wu, N.; Wang, X.D.; Bu, X.Z.; Huang, Z.S.; Gu, L.Q. Synthesis, cytotoxic activities and structure-activity relationships of topoisomerase I inhibitors: indolizinoquinoline-5,12-dione derivatives (2008), Bioorg. Med. Chem., 16, 4617-4625.
[Dallavalle 2008] Dallavalle, S.; Gattinoni, S.; Mazzini, S.; Scaglioni, L.; Merlini, L.; Tinelli, S.; Beretta, G.L.; Zunino, F. Synthesis and cytotoxic activity of a new series of topoisomerase I inhibitors (2008), Bioorg. Med. Chem. Lett., 18, 1484-1489.
[Li 2009] Li, Z.; Zhai, F.; Zhao, L.; Guo, Q.; You, Q. Design and synthesis of N-methylmaleimide indolocarbazole bearing modified 2-acetamino acid moieties as Topoisomerase I inhibitors (2009), Bioorg. Med. Chem. Lett., 19, 406-409.
[Dezhenkova 2008] Dezhenkova, L.G.; Susova, O.Y.; Shchekotikhin, A.E.; Preobrazhenskaya, M.N.; Shtil, A.A. Naphtho[2,3-f]indole-5,10-dione aminoalkyl derivatives: a new class of topoisomerase I inhibitors (2008), Bull. Exp. Biol. Med., 145, 334-337.
[Cinelli 2008] Cinelli, M.A.; Morrell, A.; Dexheimer, T.S.; Scher, E.S.; Pommier, Y.; Cushman, M. Design, synthesis, and biological evaluation of 14-substituted aromathecins as topoisomerase I inhibitors (2008), J. Med. Chem., 51, 4609-4619.
[Pham 2009] Pham, M.H.; Kondapalli, N.; Reckord, C.L.; Foglesong, P.D. Interleukin-2 induces the activities of DNA topoisomerase I and DNA topoisomerase II in HuT 78 cells (2009), Biochem. Biophys. Res. Commun., 390, 577-580.
[Chua 2009] Chua, S.; Quek, N.; Li, M.; Ng, M.; Yuan, W.; Chua, M.; Guo, J.; Koh, L.; Ye, R.; Li, T. Nick-containing oligonucleotides as human topoisomerase I inhibitors (2009), Bioorg. Med. Chem. Lett., 19, 618-623.
[Cho 2009] Cho, H.J.; Jung, M.J.; Kwon, Y.; Na, Y. Oxiranylmethyloxy or thiiranylmethyloxy-azaxanthones and -acridone analogues as potential topoisomerase I inhibitors (2009), Bioorg. Med. Chem. Lett., 19, 6766-6769.
[Wang 2010a] Wang, P.; Ownby, S.; Zhang, Z.; Yuan, W.; Li, S. Cytotoxicity and inhibition of DNA topoisomerase I of polyhydroxylated triterpenoids and triterpenoid glycosides (2010), Bioorg. Med. Chem. Lett., 20, 2790-2796.
[Thapa 2010] Thapa, P.; Karki, R.; Thapa, U.; Jahng, Y.; Jung, M.J.; Nam, J.M.; Na, Y.; Kwon, Y.; Lee, E.S. 2-Thienyl-4-furyl-6-aryl pyridine derivatives: synthesis, topoisomerase I and II inhibitory activity, cytotoxicity, and structure-activity relationship study (2010), Bioorg. Med. Chem., 18, 377-386.
[Kostopoulos 2009] Kostopoulos, I.; Karavasilis, V.; Karina, M.; Bobos, M.; Xiros, N.; Pentheroudakis, G.; Kafiri, G.; Papakostas, P.; Vrettou, E.; Fountzilas, G. Topoisomerase I but not thymidylate synthase is associated with improved outcome in patients with resected colorectal cancer treated with irinotecan containing adjuvant chemotherapy (2009), BMC Cancer, 9, 339-348.
[Eisenreich 2009] Eisenreich, A.; Bogdanov, V.Y.; Zakrzewicz, A.; Pries, A.; Antoniak, S.; Poller, W.; Schultheiss, H.P.; Rauch, U. Cdc2-like kinases and DNA topoisomerase I regulate alternative splicing of tissue factor in human endothelial cells (2009), Circ. Res., 104, 589-599.
[You 2009] You, Q.D.; Li, Z.Y.; Huang, C.H.; Yang, Q.; Wang, X.J.; Guo, Q.L.; Chen, X.G.; He, X.G.; Li, T.K.; Chern, J.W. Discovery of a novel series of quinolone and naphthyridine derivatives as potential topoisomerase I inhibitors by scaffold modification (2009), J. Med. Chem., 52, 5649-5661.
[Chan 2009] Chan, A.; Chang, W.; Chen, L.; Lee, C.; Chen, C.; Lin, C.; Hwang, J. Evodiamine stabilizes topoisomerase I-DNA cleavable complex to inhibit topoisomerase I activity (2009), Molecules, 14, 1342-1352.
[Tuduri 2009] Tuduri, S.; Crabbe, L.; Conti, C.; Tourriere, H.; Holtgreve-Grez, H.; Jauch, A.; Pantesco, V.; De Vos, J.; Thomas, A.; Theillet, C.; Pommier, Y.; Tazi, J.; Coquelle, A.; Pasero, P. Topoisomerase I suppresses genomic instability by preventing interference between replication and transcription (2009), Nat. Cell Biol., 11, 1315-1324.
[Malina 2009] Malina, J.; Vrana, O.; Brabec, V. Mechanistic studies of the modulation of cleavage activity of topoisomerase I by DNA adducts of mono- and bi-functional PtII complexes (2009), Nucleic Acids Res., 37, 5432-5442.
[Fiorani 2009] Fiorani, P.; Tesauro, C.; Mancini, G.; Chillemi, G.; D'Annessa, I.; Graziani, G.; Tentori, L.; Muzi, A.; Desideri, A. Evidence of the crucial role of the linker domain on the catalytic activity of human topoisomerase I by experimental and simulative characterization of the Lys681Ala mutant (2009), Nucleic Acids Res., 37, 6849-6858.
[Capranico 2010] Capranico, G.; Marinello, J.; Baranello, L. Dissecting the transcriptional functions of human DNA topoisomerase I by selective inhibitors: implications for physiological and therapeutic modulation of enzyme activity (2010), Biochim. Biophys. Acta, 1806, 240-250.
[Arlt 2010] Arlt, M.F.; Glover, T.W. Inhibition of topoisomerase I prevents chromosome breakage at common fragile sites (2010), DNA Repair, 9, 678-689.
[Gentry 2011] Gentry, A.C.; Juul, S.; Veigaard, C.; Knudsen, B.R.; Osheroff, N. The geometry of DNA supercoils modulates the DNA cleavage activity of human topoisomerase I (2011), Nucleic Acids Res., 39, 1014-1022.
[Ishikawa 2012] Ishikawa, T.; Krzysko, K.A.; Kowalska-Loth, B.; Skrajna, A.M.; Czubaty, A.; Girstun, A.; Cieplak, M.K.; Lesyng, B.; Staron, K. Activities of topoisomerase I in its complex with SRSF1 (2012), Biochemistry, 51, 1803-1816.
[Gongora 2011] Gongora, C.; Vezzio-Vie, N.; Tuduri, S.; Denis, V.; Causse, A.; Auzanneau, C.; Collod-Beroud, G.; Coquelle, A.; Pasero, P.; Pourquier, P.; Martineau, P.; Del Rio, M. New topoisomerase I mutations are associated with resistance to camptothecin (2011), Mol. Cancer, 10, 64.
[Laco 2011] Laco, G.S. Evaluation of two models for human topoisomerase I interaction with dsDNA and camptothecin derivatives (2011), PLoS ONE, 6, e24314.
[Douarre 2012] Douarre, C.; Sourbier, C.; Dalla Rosa, I.; Brata Das, B.; Redon, C.E.; Zhang, H.; Neckers, L.; Pommier, Y. Mitochondrial topoisomerase I is critical for mitochondrial integrity and cellular energy metabolism (2012), PLoS ONE, 7, e41094.
[Tian 2018] Tian, Q.T.; Ding, C.Y.; Song, S.S.; Wang, Y.Q.; Zhang, A.; Miao, Z.H. New tanshinone I derivatives S222 and S439 similarly inhibit topoisomerase I/II but reveal different p53-dependency in inducing G2/M arrest and apoptosis (2018), Biochem. Pharmacol., 154, 255-264 .
[Puc 2015] Puc, J.; Kozbial, P.; Li, W.; Tan, Y.; Liu, Z.; Suter, T.; Ohgi, K.A.; Zhang, J.; Aggarwal, A.K.; Rosenfeld, M.G. Ligand-dependent enhancer activation regulated by topoisomerase-I activity (2015), Cell, 160, 367-380 .
[Yu 2015] Yu, L.M.; Zhang, X.R.; Li, X.B.; Yang, Y.; Wei, H.Y.; He, X.X.; Gu, L.Q.; Huang, Z.S.; Pommier, Y.; An, L.K. Synthesis and biological evaluation of 6-substituted indolizinoquinolinediones as catalytic DNA topoisomerase I inhibitors (2015), Eur. J. Med. Chem., 101, 525-533 .
[Wright 2015] Wright, C.M.; van der Merwe, M.; DeBrot, A.H.; Bjornsti, M.A. DNA topoisomerase I domain interactions impact enzyme activity and sensitivity to camptothecin (2015), J. Biol. Chem., 290, 12068-12078 .
[Jensen 2016] Jensen, N.F.; Agama, K.; Roy, A.; Smith, D.H.; Pfister, T.D.; R?mer, M.U.; Zhang, H.L.; Doroshow, J.H.; Knudsen, B.R.; Stenvang, J.; Bruenner, N.; Pommier, Y. Characterization of DNA topoisomerase I in three SN-38 resistant human colon cancer cell lines reveals a new pair of resistance-associated mutations (2016), J. Exp. Clin. Cancer Res., 35, 56 .
[Ranjan 2017] Ranjan, N.; Story, S.; Fulcrand, G.; Leng, F.; Ahmad, M.; King, A.; Sur, S.; Wang, W.; Tse-Dinh, Y.C.; Arya, D.P. Selective inhibition of Escherichia coli RNA and DNA topoisomerase I by Hoechst 33258 derived mono- and bisbenzimidazoles (2017), J. Med. Chem., 60, 4904-4922 .
[Manzo 2018] Manzo, S.G.; Hartono, S.R.; Sanz, L.A.; Marinello, J.; De Biasi, S.; Cossarizza, A.; Capranico, G.; Chedin, F. DNA topoisomerase I differentially modulates R-loops across the human genome (2018), Genome Biol., 19, 100 .